# HutC regulon

Organism: Psychrobacter sp. PRwf-1
Source: RegPrecise 3
Regulator type: Transcription factor
Regulation mode: repressor
Size: 6 genes in 3 operons
Method: comparative genomics reconstruction; positions are relative to the first gene's start codon

Regulated operons:
- hutU. Site: TAATTTGTATATACAAAATC at -54 (score 5). Genes: hutU (PsycPRwf_0852): Urocanate hydratase (EC 4.2.1.49).
- COG3314-hutH-hutG2-hutI. Sites: TAATTTGTCTATAGACATAG at -207 (score 4); TTATTGCTACAGACAAGGAT at -28 (score 4). Genes: COG3314 (PsycPRwf_0851): Predicted histidine uptake transporter; hutH (PsycPRwf_0850): Histidine ammonia-lyase (EC 4.3.1.3); hutG2 (PsycPRwf_0849): Formiminoglutamase (EC 3.5.3.8); hutI (PsycPRwf_0848): Imidazolonepropionase (EC 3.5.2.7).
- hutC. Site: GATTTTGTATATACAAATTA at -156 (score 5). Genes: hutC (PsycPRwf_0853): Histidine utilization repressor, GntR family.

Biological process: Histidine utilization
Effector: cis-Urocanic acid
Regulator family: GntR/Others
Regulator locus tag: PsycPRwf_0853
Regulog: HutC - Moraxellaceae
